Regulator: IL17A
Type: protein
Organism: Homo sapiens
Identifier: Q16552
Protein name: Interleukin-17A

Targets:
1. IL17A up-regulates the activity of IL17R complex (complex) by binding. PMID 32024054
2. IL17A up-regulates IL17RA by binding. PMID 9367539
3. IL17A up-regulates KLF2 by transcriptional regulation (indirect). PMID 23332504
4. IL17A increases the expression of KLF2 by transcriptional regulation (indirect). PMID 23332504
5. IL17A up-regulates KLF3 by transcriptional regulation (indirect). PMID 23332504
6. IL17A increases the expression of KLF3 by transcriptional regulation (indirect). PMID 23332504
7. IL17A increases the expression of KRT17 by transcriptional regulation (indirect). PMID 21796151
8. IL17A represses the expression of KLF15 by transcriptional regulation (indirect). PMID 23332504